Regulog: KdgR - Bacillales
Species: Bacillales
Database: RegPrecise 3
Biological process: Galacturonate utilization; Glucuronate utilization
Effector: 2-keto-3-deoxygluconate
Regulator family: LacI
Regulator type: Transcription factor
Regulation mode: repressor
Genomes: Bacillus subtilis subsp. subtilis str. 168 (6 genes); Bacillus licheniformis DSM 13 (6 genes); Bacillus pumilus SAFR-032 (5 genes)
Most common sites: TTTGAAACCGATTTCAAA, TTTGAAACCGTTACCAAA, TTTGGTAACGGTTTCAAA, TTTGAAATCGGTTTCAAA, TTCGAAACCGATTTCAAA, CTTGAAACCGATACCAAA

Regulated gene orthologs, most conserved first:
- kduI (4-deoxy-L-threo-5-hexosulose-uronate ketol-isomerase (EC 5.3.1.17)): 3 of 3 genomes (BSU22130, BLi03829, BPUM_3246)
- kduD (2-deoxy-D-gluconate 3-dehydrogenase (EC 1.1.1.125)): 3 of 3 genomes (BSU22140, BLi03830, BPUM_3247)
- kdgR (Transcriptional regulator of pectin utilization, LacI family): 3 of 3 genomes (BSU22120, BLi03828, BPUM_3245)
- kdgK (2-dehydro-3-deoxygluconate kinase (EC 2.7.1.45)): 3 of 3 genomes (BSU22110, BLi03827, BPUM_3244)
- kdgA (4-Hydroxy-2-oxoglutarate aldolase (EC 4.1.3.16) / 2-dehydro-3-deoxyphosphogluconate aldolase (EC 4.1.2.14)): 3 of 3 genomes (BSU22100, BLi03826, BPUM_3243)
- kdgT (2-keto-3-deoxygluconate permease): 2 of 3 genomes (BSU22090, BLi03825)
